Organism: Homo sapiens
Source: KEGG-PC, pathway

Members (3):
- AADAT, AASS, ALDH7A1

Category: Lysine biosynthesis